Pathway figure: Pathway of arginine catabolism in urea and nitric oxide cycles
Paper: Association between arginine catabolism and major depressive disorder. Bing Cao, et al. Medicine (Baltimore). 2020 Jul 2;99(27):e21068. PMC7337538, Figure 1
Text mining of the figure suggests these Homo sapiens genes: NOS1, NOS2, NOS3

Caption: The pathway of arginine catabolism in urea and nitric oxide cycles. Arginine is a substrate for both nitric oxide synthases (NOS), yielding Nitric oxide (NO) and L-citrulline, and for arginase, to produce ornithine and urea. The urea cycle, also known as the ornithine cycle, consists of a series of reactions distributed between the mitochondrial matrix and the cytosol, responsible for the conversion of excess nitrogen into urea. NO is gaseous signaling molecule, which is formed from arginine by NOS. NOS = nitric oxide synthase; NO = nitric oxide; ATP = adenosine triphosphate.
